FOXO3B (forkhead box O3B pseudogene)
Signalling relations curated in SPIKE. Organism: Homo sapiens.

Member of: Foxos (family)
Upstream: CTNNB1 activates (+) FOXO3B by physical interaction [Tothova 2007, PMID 17254970]